UDP-L-FucNAc biosynthesis, UDP-GlcNAc => UDP-L-FucNAc
KEGG module M00923
Class: Pathway modules > Glycan metabolism > Nucleotide sugar biosynthesis

Reaction steps:
Step 1: UDP-N-acetyl-alpha-D-glucosamine => UDP-2-acetamido-2,6-dideoxy-beta-L-arabino-hexos-4-ulose. UDP-N-acetyl-alpha-D-glucosamine <=> UDP-2-acetamido-2,6-dideoxy-beta-L-arabino-hexos-4-ulose + H2O (R09697, EC 4.2.1.115); catalysed by UDP-N-acetylglucosamine 4,6-dehydratase (pseB, fnlA, K15894).
Step 2: UDP-2-acetamido-2,6-dideoxy-beta-L-arabino-hexos-4-ulose => UDP-2-acetamido-2,6-dideoxy-beta-L-lyxo-4-hexulose. UDP-2-acetamido-2,6-dideoxy-beta-L-arabino-hexos-4-ulose <=> UDP-2-acetamido-2,6-dideoxy-beta-L-lyxo-4-hexulose (R12553, EC 1.1.1.367, 1.1.1.-); catalysed by UDP-2-acetamido-2,6-beta-L-arabino-hexul-4-ose reductase (wbjC, K19068).
Step 3: UDP-2-acetamido-2,6-dideoxy-beta-L-lyxo-4-hexulose => UDP-2-acetamido-2,6-dideoxy-beta-L-talose. UDP-2-acetamido-2,6-dideoxy-beta-L-lyxo-4-hexulose + NADPH + H+ <=> UDP-2-acetamido-2,6-dideoxy-beta-L-talose + NADP+ (R12552, EC 1.1.1.367); catalysed by UDP-2-acetamido-2,6-beta-L-arabino-hexul-4-ose reductase (wbjC, K19068).
Step 4: UDP-2-acetamido-2,6-dideoxy-beta-L-talose => UDP-N-acetyl-beta-L-fucosamine. UDP-2-acetamido-2,6-dideoxy-beta-L-talose <=> UDP-N-acetyl-beta-L-fucosamine (R10676, EC 5.1.3.28); catalysed by UDP-N-acetyl-L-fucosamine synthase (wbjD, K24258).

Required orthologs, block by block:
Step 1: UDP-N-acetylglucosamine 4,6-dehydratase (pseB, fnlA, K15894)
Step 2: UDP-2-acetamido-2,6-beta-L-arabino-hexul-4-ose reductase (wbjC, K19068)
Step 3: UDP-N-acetyl-L-fucosamine synthase (wbjD, K24258)

Logical definition:
K15894 K19068 K24258

Pathways:
O-Antigen nucleotide sugar biosynthesis (map00541)
Metabolic pathways (map01100)
Biosynthesis of nucleotide sugars (map01250)

Reaction modules:
RM036  Epimerization and reduction in deoxysugar biosynthesis

References:
Feng L et al. Structural and genetic characterization of enterohemorrhagic Escherichia coli O145 O antigen and development of an O145 serogroup-specific PCR assay. J Bacteriol 187:758-64 (2005) doi:10.1128/JB.187.2.758-764.2005
